Organism: Pseudomonas aeruginosa PAO1
Location: Cytoplasmic
General function: cellular protein metabolic process, translation
Specific function: structural constituent of ribosome

Protein: 50S ribosomal protein L24 (rplX, PA4252)